Organism: Arabidopsis thaliana
Source: AraCyc 15.0

Reactions in order:
1. L-serine => D-serine (EC 5.1.1.18)
   enzyme: serine racemase, encoded by AT4G11640.1; evidence: experimental, PMID 16483618
2. D-serine => 2-aminoprop-2-enoate + H2O + H+
   enzyme: AT4G11640.1, encoded by AT4G11640.1; evidence: computational
3. 2-aminoprop-2-enoate => 2-iminopropanoate (spontaneous)
   part of the overall reaction D-serine => pyruvate + ammonium
   enzyme: serine racemase, encoded by AT4G11640.1; evidence: experimental, PMID 16483618
4. 2-iminopropanoate + H2O => pyruvate + ammonium (EC 3.5.99.10; spontaneous)
   enzyme: 2-iminopropanoate deaminase, encoded by AT3G20390.2; evidence: computational

Genes (2): SR, AT3G20390

This is the pathway D-serine metabolism

Identifier: PWY-6196
Synonyms: serine racemization; D serine biosynthesis
Pathway class: D-Amino Acid Degradation; Other Amino Acid Biosynthesis
Sub-pathways: D-serine degradation
Linked pathways: L-serine -> L-serine biosynthesis
Evidence: experimental
References: PMID 19249065

Summary:
D-Amino acids are synthesized by amino acid racemases that catalyze the racemization of L- and D-amino acids, and a number of the enzymes such as alanine, aspartate, glutamate, serine, and phenylalanine racemase have been isolated and their genes cloned from microorganisms. Serine racemase is a unique enzyme discovered in eukaryotes, which requires pyridoxal 5-phosphate (PLP) as a coenzyme [PMID 19249065]. In plants, a number of D-amino acids such as D-alanine, D-aspartate, and D-glutamate were detected in pea seedlings barley grain, blossoms of hops and tobacco leaves.
